Pathway: D-galactose 6-phosphate degradation
Organism: Streptococcus agalactiae serotype V (strain ATCC BAA-611 / 2603 V/R)

Class: Carbohydrate metabolism

Sub-pathway: D-tagatose 6-phosphate from D-galactose 6-phosphate
Step 1 of 1: Galactose-6-phosphate isomerase subunit LacA, gene lacA (SAG1931), UniProt Q8DXC0, EC 5.3.1.26
  aldehydo-D-galactose 6-phosphate = keto-D-tagatose 6-phosphate [RHEA:13033]
  Evidence for the pathway: by sequence model
Step 1 of 1: Galactose-6-phosphate isomerase subunit LacB, gene lacB (SAG1930), UniProt Q8DXC1, EC 5.3.1.26
  aldehydo-D-galactose 6-phosphate = keto-D-tagatose 6-phosphate [RHEA:13033]
  Evidence for the pathway: by sequence model
